EC 2.4.1.207: xyloglucan:xyloglucosyl transferase (BRENDA) (part 2 of 15)
Reaction: breaks a beta-(1->4) bond in the backbone of a xyloglucan and transfers the xyloglucanyl segment on to O-4 of the non-reducing terminal glucose residue of an acceptor, which can be a xyloglucan or an oligosaccharide of xyloglucan

Protein (continued):
- XTH (P93349) (cv. Samsun NN, NtXET-1, belongs to group I of XET-related subfamilies); Nicotiana tabacum [Herbers 2001]
- XTH (Q7Y252) (cultivars Acala SJ2, Palmeri, 138F, and PI529989); Gossypium hirsutum [Michailidis 2009]
- XTH1 (G5DAC6), XTH2 (G5DAC7) (XTH1 (G5DAC6): cv. Fupingjianshi, gene DKXTH1; XTH2 (G5DAC7): cv. Fupingjianshi, gene DKXTH2); Diospyros kaki [Zhu 2013]
- XTH1 (G5DAC6), XTH2 (G5DAC7) (XTH1 (G5DAC6): cv. Fupingjianshi, i.e. Diospyros chinensis; XTH2 (G5DAC7): cv. Fupingjianshi, i.e. Diospyros chinensis); Diospyros kaki [Han 2015b]
- XTH1 (Q1XD17); Selaginella kraussiana [Van Sandt 2007b]
- XTH1 (Q40144) (cv. T5); Solanum lycopersicum [Catala 1997]
- XTH1 (Q40144) (i.e. Lycopersicon esculentum); Solanum lycopersicum [Olsen 2016]
- XTH1 (Q40144), tXET-B1 (Q43527), tXET-B2 (Q43528), XTH9 (Q6RHX7), XTH7 (Q6RHX8), XTH6 (Q6RHX9), XTH3 (Q6RHY0), XTH5 (Q6RHY1), XET4 (Q9FR51), LeXET2 (Q9FZ05), BR1 (Q9SDX0), Q9SLN9 (XTH1 (Q40144): SlXTH1, XTH1; Solanum lycopersicum L. cv. Money Maker, Solanum lycopersicum cv. Canario; tXET-B1 (Q43527): SlXTH11, tXET-B1, LetXET-B1; Solanum lycopersicum L. cv. Money Maker, Solanum lycopersicum cv. Canario; tXET-B2 (Q43528): SlXTH10, tXET-B2, LetXET-B2; Solanum lycopersicum L. cv. Money Maker, Solanum lycopersicum cv. Canario; XTH9 (Q6RHX7): SlXTH9, XTH9; Solanum lycopersicum L. cv. Money Maker, Solanum lycopersicum cv. Canario; XTH7 (Q6RHX8): SlXTH7, XTH7; Solanum lycopersicum L. cv. Money Maker, Solanum lycopersicum cv. Canario; XTH6 (Q6RHX9): SlXTH6, XTH6; Solanum lycopersicum L. cv. Money Maker, Solanum lycopersicum cv. Canario; XTH3 (Q6RHY0): SlXTH3, XTH3; Solanum lycopersicum L. cv. Money Maker, Solanum lycopersicum cv. Canario; XTH5 (Q6RHY1): SlXTH5, XTH5; Solanum lycopersicum L. cv. Money Maker, Solanum lycopersicum cv. Canario; XET4 (Q9FR51): SlXTH4, XET4; Solanum lycopersicum L. cv. Money Maker, Solanum lycopersicum cv. Canario; LeXET2 (Q9FZ05): SlXTH2, LeXET2; Solanum lycopersicum L. cv. Money Maker, Solanum lycopersicum cv. Canario; BR1 (Q9SDX0): SlXTH12, BR1 fragment, LeBR1; Solanum lycopersicum L. cv. Money Maker, Solanum lycopersicum cv. Canario; Q9SLN9: SlXTH8, ETAG-A3 fragment; Solanum lycopersicum L. cv. Money Maker, Solanum lycopersicum cv. Canario); Solanum lycopersicum [Miedes 2007]
- XTH1 (Q40144), tXET-B1 (Q43527), tXET-B2 (Q43528), XTH9 (Q6RHX7), XTH7 (Q6RHX8), XTH6 (Q6RHX9), XTH3 (Q6RHY0), XTH5 (Q6RHY1), XET4 (Q9FR51), LeXET2 (Q9FZ05), Q9SLN9 (gene SIXTH12; genes SIXTH13-SlXTH25; XTH1 (Q40144): gene SlXTH1; tXET-B1 (Q43527): gene tXET-B1; tXET-B2 (Q43528): gene tXET-B2; XTH9 (Q6RHX7): gene SlXTH9; XTH7 (Q6RHX8): gene SlXTH7; XTH6 (Q6RHX9): gene XTH6; XTH3 (Q6RHY0): gene SlXTH3; XTH5 (Q6RHY1): gene SlXTH5; XET4 (Q9FR51): gene SlXET4; LeXET2 (Q9FZ05): gene LeXET2); Solanum lycopersicum [Munoz-Bertomeu 2013]
- XTH1 (Q40144), XTH9 (Q6RHX7), XTH7 (Q6RHX8), XTH6 (Q6RHX9), XTH3 (Q6RHY0), XTH5 (Q6RHY1), XET4 (Q9FR51), LeXET2 (Q9FZ05), BR1 (Q9SDX0), Q9SLN9 (XTH1 (Q40144): cultivar Money Maker; XTH9 (Q6RHX7): cultivar Money Maker; XTH9 (Q6RHX7): isozyme XTH9; cultivar Money Maker; XTH7 (Q6RHX8): isozyme XTH7; cultivar Money Maker; XTH6 (Q6RHX9): cultivar Money Maker; XTH3 (Q6RHY0): cultivar Money Maker; XTH5 (Q6RHY1): cultivar Money Maker; XET4 (Q9FR51): cultivar Money Maker; LeXET2 (Q9FZ05): cultivar Money Maker; BR1 (Q9SDX0): cultivar Money Maker; BR1 (Q9SDX0): isozyme BR1; cultivar Money Maker; Q9SLN9: cultivar Money Maker); Solanum lycopersicum [Miedes 2009]
- xth1 (Q5JZX2); Zea mays [Genovesi 2008]
- XTH1 (Q5MB21) (XTH1); Vigna radiata [Sharples 2017]
- XTH1 (Q5MB21) (mungbean); Vigna radiata [Yun 2005]
- XTH1 (Q5MD55); Brassica rapa subsp. oleifera [Shin 2006]
- XTH14 (Q9ZSU4) (XETs are encoded by a gene family, 4 isoenzymes: TCH4, Meri-5, EXGT and XTR9; XTH14 (Q9ZSU4): XTR9, one of 4 isoenzymes: TCH4, Meri-5, EXGT and XTR9); Arabidopsis thaliana [Campbell 1999]
- XTH16-34 (Q8GZD5); Populus tremula x Populus tremuloides [Kallas 2005, Johansson 2004, Baumann 2007, Nishikubo 2007, Piens 2008, Piens 2007]
- XTH16-34 (Q8GZD5) (gene XET16A); Populus tremula x Populus tremuloides [Miedes 2013]
- XTH16-34 (Q8GZD5) (hybrid aspen, poplar, major isoenzyme PttXET16A, a member of XET subfamily I); Populus tremula x Populus tremuloides [Bourquin 2002]
- XTH17 (O80803), XTH13 (Q9FKL8), XTH12 (Q9FKL9), XTH19 (Q9M0D1), XTH18 (Q9M0D2) (XTH17 (O80803): isozyme AtXTH17; 33 XTH genes; XTH13 (Q9FKL8): isozyme AtXTH13; 33 XTH genes; XTH12 (Q9FKL9): isozyme AtXTH12; 33 XTH genes; XTH19 (Q9M0D1): isozyme AtXTH19; 33 XTH genes; XTH18 (Q9M0D2): isozyme AtXTH18; 33 XTH genes); Arabidopsis thaliana [Maris 2011]
- XTH20 (Q9FI31), XTH19 (Q9M0D1), XTH18 (Q9M0D2) (XTH20 (Q9FI31): gene AtXTH20; XTH19 (Q9M0D1): gene AtXTH19; XTH18 (Q9M0D2): gene AtXTH18); Arabidopsis thaliana, Arabidopsis thaliana Col-0 [Miedes 2013]
- XTH21 (Q9ZV40); Arabidopsis thaliana [Liu 2007]
- XTH24 (P24806); Arabidopsis thaliana [Takeda 2008, Sharples 2017]
- XTH28 (Q38909); Arabidopsis thaliana [Kurasawa 2009]
- XTH30 (Q38908); Arabidopsis thaliana, Arabidopsis thaliana Col-0 [Yan 2019]
- XTH31 (P93046), XTH15 (Q38911); Arabidopsis thaliana [Shi 2015b]
- XTH31 (P93046), XTH15 (Q38911) (XTH31 (P93046): gene XTH31; XTH15 (Q38911): gene XTH15); Arabidopsis thaliana [Shi 2015a]
- XTH7 (A0A067XR63), XTH6 (A0A067XRK9) (XTH7 (A0A067XR63): cv. Fupingjianshi, i.e. Diospyros chinensis; XTH6 (A0A067XRK9): cv. Fupingjianshi, i.e. Diospyros chinensis); Diospyros kaki [Han 2016a]
- XTH8 (A0A067YMX8) (cv. Fupingjianshi, i.e. Diospyros chinensis); Diospyros kaki [Han 2016b]

Reaction and mechanism:
- 2 Xylalpha(1-6)Glcbeta(1-4)(Xylalpha(1-6))Glcbeta(1-4))(Xylalpha(1-6))Glcbeta(1-4)(Xylalpha(1-6))Glcbeta(1-4)Glc = Xylalpha(1-6)Glcbeta(1-4)(Xylalpha(1-6))Glc + Xylalpha(1-6))Glcbeta(1-4)(Xylalpha(1-6))Glcbeta(1-4)Glcbeta(1-4)(Xylalpha(1-6))Glcbeta(1-4)(Xylalpha(1-6))Glcbeta(1-4))(Xylalpha(1-6))Glcbeta(1-4)(Xylalpha(1-6))Glcbeta(1-4)Glc (determination of cleavage sites within the donor substrate of isozymes); Tropaeolum majus [Sulova 2003b]
- 2 Xylalpha(1-6)Glcbeta(1-4)(Xylalpha(1-6))Glcbeta(1-4))(Xylalpha(1-6))Glcbeta(1-4)(Xylalpha(1-6))Glcbeta(1-4)Glc = Xylalpha(1-6)Glcbeta(1-4)(Xylalpha(1-6))Glc + Xylalpha(1-6))Glcbeta(1-4)(Xylalpha(1-6))Glcbeta(1-4)Glcbeta(1-4)(Xylalpha(1-6))Glcbeta(1-4)(Xylalpha(1-6))Glcbeta(1-4))(Xylalpha(1-6))Glcbeta(1-4)(Xylalpha(1-6))Glcbeta(1-4)Glc (double-displacement reaction mechanism); Tropaeolum majus [Rose 2002]
- 2 Xylalpha(1-6)Glcbeta(1-4)(Xylalpha(1-6))Glcbeta(1-4))(Xylalpha(1-6))Glcbeta(1-4)(Xylalpha(1-6))Glcbeta(1-4)Glc = Xylalpha(1-6)Glcbeta(1-4)(Xylalpha(1-6))Glc + Xylalpha(1-6))Glcbeta(1-4)(Xylalpha(1-6))Glcbeta(1-4)Glcbeta(1-4)(Xylalpha(1-6))Glcbeta(1-4)(Xylalpha(1-6))Glcbeta(1-4))(Xylalpha(1-6))Glcbeta(1-4)(Xylalpha(1-6))Glcbeta(1-4)Glc (enzyme possesss the catalytic sequence motif EIDFE conserved in the glycosyl hydrolase family 16); Brassica oleracea var. botrytis [Henriksson 2003]
- 2 Xylalpha(1-6)Glcbeta(1-4)(Xylalpha(1-6))Glcbeta(1-4))(Xylalpha(1-6))Glcbeta(1-4)(Xylalpha(1-6))Glcbeta(1-4)Glc = Xylalpha(1-6)Glcbeta(1-4)(Xylalpha(1-6))Glc + Xylalpha(1-6))Glcbeta(1-4)(Xylalpha(1-6))Glcbeta(1-4)Glcbeta(1-4)(Xylalpha(1-6))Glcbeta(1-4)(Xylalpha(1-6))Glcbeta(1-4))(Xylalpha(1-6))Glcbeta(1-4)(Xylalpha(1-6))Glcbeta(1-4)Glc (ping-pong bi bi reaction mechanism); Tropaeolum majus [Baran 2000]
- 2 Xylalpha(1-6)Glcbeta(1-4)(Xylalpha(1-6))Glcbeta(1-4))(Xylalpha(1-6))Glcbeta(1-4)(Xylalpha(1-6))Glcbeta(1-4)Glc = Xylalpha(1-6)Glcbeta(1-4)(Xylalpha(1-6))Glc + Xylalpha(1-6))Glcbeta(1-4)(Xylalpha(1-6))Glcbeta(1-4)Glcbeta(1-4)(Xylalpha(1-6))Glcbeta(1-4)(Xylalpha(1-6))Glcbeta(1-4))(Xylalpha(1-6))Glcbeta(1-4)(Xylalpha(1-6))Glcbeta(1-4)Glc (reaction mechanism); Pisum sativum, Tropaeolum majus [Sulova 2001]
- 2 Xylalpha(1-6)Glcbeta(1-4)(Xylalpha(1-6))Glcbeta(1-4))(Xylalpha(1-6))Glcbeta(1-4)(Xylalpha(1-6))Glcbeta(1-4)Glc = Xylalpha(1-6)Glcbeta(1-4)(Xylalpha(1-6))Glc + Xylalpha(1-6))Glcbeta(1-4)(Xylalpha(1-6))Glcbeta(1-4)Glcbeta(1-4)(Xylalpha(1-6))Glcbeta(1-4)(Xylalpha(1-6))Glcbeta(1-4))(Xylalpha(1-6))Glcbeta(1-4)(Xylalpha(1-6))Glcbeta(1-4)Glc (sequential mechanism); Populus alba [Takeda 1996]
- 2 Xylalpha(1-6)Glcbeta(1-4)(Xylalpha(1-6))Glcbeta(1-4))(Xylalpha(1-6))Glcbeta(1-4)(Xylalpha(1-6))Glcbeta(1-4)Glc = Xylalpha(1-6)Glcbeta(1-4)(Xylalpha(1-6))Glc + Xylalpha(1-6))Glcbeta(1-4)(Xylalpha(1-6))Glcbeta(1-4)Glcbeta(1-4)(Xylalpha(1-6))Glcbeta(1-4)(Xylalpha(1-6))Glcbeta(1-4))(Xylalpha(1-6))Glcbeta(1-4)(Xylalpha(1-6))Glcbeta(1-4)Glc (substrate binding and catalytic mechanism, active site structure, structure-function study); Populus tremula x Populus tremuloides [Johansson 2004]
- 2 Xylalpha(1-6)Glcbeta(1-4)(Xylalpha(1-6))Glcbeta(1-4))(Xylalpha(1-6))Glcbeta(1-4)(Xylalpha(1-6))Glcbeta(1-4)Glc = Xylalpha(1-6)Glcbeta(1-4)(Xylalpha(1-6))Glc + Xylalpha(1-6))Glcbeta(1-4)(Xylalpha(1-6))Glcbeta(1-4)Glcbeta(1-4)(Xylalpha(1-6))Glcbeta(1-4)(Xylalpha(1-6))Glcbeta(1-4))(Xylalpha(1-6))Glcbeta(1-4)(Xylalpha(1-6))Glcbeta(1-4)Glc (the enzyme contains a catalytic sequence motif conserved in the glycosyl hydrolase family 16); Populus tremula x Populus tremuloides [Kallas 2005]
- 2 Xylalpha(1-6)Glcbeta(1-4)(Xylalpha(1-6))Glcbeta(1-4))(Xylalpha(1-6))Glcbeta(1-4)(Xylalpha(1-6))Glcbeta(1-4)Glc = Xylalpha(1-6)Glcbeta(1-4)(Xylalpha(1-6))Glc + Xylalpha(1-6))Glcbeta(1-4)(Xylalpha(1-6))Glcbeta(1-4)Glcbeta(1-4)(Xylalpha(1-6))Glcbeta(1-4)(Xylalpha(1-6))Glcbeta(1-4))(Xylalpha(1-6))Glcbeta(1-4)(Xylalpha(1-6))Glcbeta(1-4)Glc (transglycosylic mechanism, i.e. random splitting of the beta-1,4-linked polyglucose backbone of xyloglucan molecules and rejoining the newly created reducing ends by beta-1,4 glycosidic bonds to nonreducing ends of other xyloglucan molecules or xyloglucan subunit oligosaccharides); Phaseolus vulgaris, Pisum sativum, Lens culinaris, Tamarindus indica, Tropaeolum majus [Sulova 1995, Baran 2000]

Natural substrates and products:
- XET activity catalyses the endo-cleavage of xyloglucan (the donor substrate) and the creation of a glycosidic link between the newly formed potentially reducing terminus and the nonreducing terminus of another xyloglucan (or xyloglucan oligosaccharide) molecule (the acceptor substrate), cleavage specificity, overview; Equisetum arvense, Equisetum fluviatile [Mohler 2013]
- acidic polymers, probably acidic arabinogalactan proteins, and/or other apoplastic ions are naturally occurring regulators of the enzyme activity in vivo, and may thus control cell wall assembly, loosening, and growth; Brassica oleracea [Takeda 2004]
- breaks a beta-(1-4) bond in the backbone of a xyloglucan and transfers the xyloglucanyl segment on to O-4 of the non-reducing terminal glucose residue of an acceptor, which can be a xyloglucan or an oligosaccharide of xyloglucan; Populus tremula x Populus tremuloides [Saura-Valls 2008]
- breaks a beta-(1->4) bond in the backbone of a xyloglucan and transfers the xyloglucanyl segment on to O-4 of the non-reducing terminal glucose residue of an acceptor, which can be a xyloglucan or an oligosaccharide of xyloglucan; Selaginella kraussiana, Solanum lycopersicum, Zea mays, Arabidopsis thaliana, Dianthus caryophyllus, Populus tremula x Populus tremuloides, Dimocarpus longan, Phaseolus vulgaris [Van Sandt 2007b, Miedes 2007, Genovesi 2008, Liu 2007, Song 2007, Piens 2008, Piens 2007, Feng 2008, Alonso-Simon 2007]
- free oligosaccharides are probably not the usual acceptor substrates in vivo; Vigna radiata var. radiata, Arabidopsis thaliana, Lens culinaris, Brassica oleracea, Tropaeolum majus [Steele 2001]
- key enzyme in all plant processes that require cell wall remodeling; Populus tremula x Populus tremuloides [Johansson 2004]
- root-specific isozyme AtXTH1 exhibits only the endotransglucosylase activity, XET, EC 2.4.1.207, towards xyloglucan and non-detectable endohydrolytic activity, XEH, EC 3.2.1.151. Its endotransglucosylase activity is preferentially directed towards xyloglucan and water-soluble cellulose acetate, rather than to mixed-linkage beta-glucan; Arabidopsis thaliana [Maris 2011]
- root-specific isozyme AtXTH13 exhibits only the endotransglucosylase activity, XET, EC 2.4.1.207, towards xyloglucan and non-detectable endohydrolytic activity, XEH, EC 3.2.1.151. The endotransglucosylase activity is preferentially directed towards xyloglucan and water-soluble cellulose acetate, rather than to mixed-linkage beta-glucan; Arabidopsis thaliana [Maris 2011]
- root-specific isozyme AtXTH17 exhibits only the endotransglucosylase activity, XET, EC 2.4.1.207, towards xyloglucan and non-detectable endohydrolytic activity, XEH, EC 3.2.1.151. Its endotransglucosylase activity is preferentially directed towards xyloglucan and water-soluble cellulose acetate, rather than to mixed-linkage beta-glucan; Arabidopsis thaliana [Maris 2011]
- root-specific isozyme AtXTH18 exhibits only the endotransglucosylase activity, XET, EC 2.4.1.207, towards xyloglucan and non-detectable endohydrolytic activity, XEH, EC 3.2.1.151. Its endotransglucosylase activity is preferentially directed towards xyloglucan and water-soluble cellulose acetate, rather than to mixed-linkage beta-glucan; Arabidopsis thaliana [Maris 2011]
- root-specific isozyme AtXTH19 exhibits only the endotransglucosylase activity, XET, EC 2.4.1.207, towards xyloglucan and non-detectable endohydrolytic activity, XEH, EC 3.2.1.151. Its endotransglucosylase activity is preferentially directed towards xyloglucan and water-soluble cellulose acetate, rather than to mixed-linkage beta-glucan; Arabidopsis thaliana [Maris 2011]
- xyloglucan oligosaccharides cause cell wall loosening by enhancing xyloglucan oligosaccharide degrading enzyme activity; Vigna angularis [Kaku 2004]
- donor xyloglucan + acceptor xyloglucan -> ?; Arabidopsis thaliana [Kurasawa 2009]
- donor xyloglucan + xyloglucan acceptor -> ?; Zea mays, Solanum lycopersicum, Pisum sativum, Nicotiana tabacum, Vigna angularis [Fry 1992, Rose 2002]
- donor xyloglucan + xyloglucan acceptor -> ? (2 isoenzymes: sXET from seeds plays a role in degrading xyloglucan reserves in seeds during germination, eXET from epicotyls is engaged in cell wall rearrangement and integration of new xyloglucan molecules into the preexisting cell wall structure during growth); Tropaeolum majus [Sulova 2003a]
- donor xyloglucan + xyloglucan acceptor -> ? (Arabidopsis EXGT and mung bean isoenzymes expression in tissues involved in the loosening of existing cell wall material necessary for rapid cell expansion, e.g. vacuolation); Vigna radiata var. radiata, Arabidopsis thaliana [Steele 2001]
- donor xyloglucan + xyloglucan acceptor -> ? (Arabidopsis MERI-5 and TCH4 and cauliflower isoenzymes expression occur in dense cytoplasmic tissues predominantly involved in the assembly of new cell walls and thus in the integration of newly secreted xyloglucan into the cell wall); Arabidopsis thaliana, Brassica oleracea [Steele 2001]
- donor xyloglucan + xyloglucan acceptor -> ? (NtXET-1 is involved in the incorporation of small xyloglucan molecules into the cell wall by transglycosylation, role during differentation and growth of the vascular tissue, reduced NtXET-1 expression and increase in the MW of xyloglucans in older leaves might be associated with strengthening of cell walls by reduced turnover and hydrolysis of xyloglucan, control of NtXET-1 expression in leaves); Nicotiana tabacum [Herbers 2001]
- donor xyloglucan + xyloglucan acceptor -> ? (XET and xyloglucan may play a role in the cell wall changes that accompany fruit softening during ripening, substrates for XET action are located in the cell wall); Actinidia deliciosa [Schröder 1998]
- donor xyloglucan + xyloglucan acceptor -> ? (XET1 may play a role in cell-wall xyloglucan metabolism, such as the incorporation of newly synthesized xyloglucan into the expanding primary cell wall or the modification of xyloglucan polymers forming cross-links between cellulose microfibrils, NXG1 in vivo predominantly exhibits xyloglucanase activity and mobilizes nonfucosylated xyloglucan seed storage reserves); Tropaeolum majus [Rose 1996]
- donor xyloglucan + xyloglucan acceptor -> ? (XETs encoded by a gene family may influence plant growth and development, low pH would limit XET function in vivo); Arabidopsis thaliana [Campbell 1999]
- donor xyloglucan + xyloglucan acceptor -> ? (activity increases markedly at the exponential growth and decreases immediately at the stationary phase of cells in presence of 2,4-dichlorophenoxyacetic acid, the activity is developmentally regulated during growth but is not directly induced by plant hormones); Populus alba [Takeda 1996]
- donor xyloglucan + xyloglucan acceptor -> ? (acts in root development, necessary for root hair growth); Convallaria majalis, Pinus radiata, Zea mays, Nicotiana tabacum, Arabidopsis thaliana, Picea abies, Helianthus annuus, Selaginella sp., Lemna minor, Linum usitatissimum, Ipomoea purpurea, Typha latifolia, Musa x paradisiaca, Pteris cretica, Taxus baccata, Callistephus chinensis, Adiantum capillus-veneri, Leptochilus pteropus, Azolla sp., Pinus parviflora, Cedrus atlantica, Chamaecyparis thyoides, Chamaecyparis sp., Pothomorphe petalta, Peperomia rotundifolia, Cistanthe grandiflora, Euphorbia helioscopia, Cochlearia officinalis, Blumenbachia hieronymi, Elsholtzia ciliata, Chaenorhinum minus, Centaurea benedicta, Trigonella caerulea, Tragopodon pratensis, Lactuca perennis, Scabiosa atropurpurea, Anthurium upalaense, Anthurium willdenowii, Crocus vernus, Iris pseudacorus, Dracaena draco, Aloe sp., Asphodelus fistulosus, Chamaedorea elegans, Triticum dicoccum, Briza maxima, Cenchrus ciliaris, Festuca myuros, Beckmannia syzigachne, Juncus effusus, Luzula luzuloides, Typha angustifolia, Cyperus prolifer, Carex flacca, Tradescantia zebrina, Commelina nilagirica, Pitcairnia imbricata, Canna indica, Pinus parviflora Glauca, Ipomoea purpurea Bojer, Trigonella caerulea Ser., Beckmannia syzigachne Fernald, Nicotiana tabacum SR-1, Cedrus atlantica Carr., Crocus vernus Hill [Vissenberg 2003]
- donor xyloglucan + xyloglucan acceptor -> ? (associated with primary cell wall metabolism, rather than mobilisation of any seed storage xyloglucan, major role is the re-structuring of existing wall material in the rapidly vacuolating shoots); Vigna radiata var. radiata [Steele 2000]
- donor xyloglucan + xyloglucan acceptor -> ? (enzyme depolymerises xyloglucan); Phaseolus vulgaris, Pisum sativum [Lorences 1993]
- donor xyloglucan + xyloglucan acceptor -> ? (enzyme is capable of splitting and reconnecting xyloglucan molecules in rapidly growing plant tissues, expression and presumed physiological roles of At-XTH22 and 24); Arabidopsis thaliana [Rose 2002]
- donor xyloglucan + xyloglucan acceptor -> ? (enzyme is involved in the post-germinative mobilization of xyloglucan storage reserves, involved in cell wall loosening, activity is primarily regulated at the level of gene expression); Tropaeolum majus [de Silva 1993]
- donor xyloglucan + xyloglucan acceptor -> ? (enzyme is responsible for cutting and rejoining intermicrofibrillar xyloglucan chains and thus causes the wall-loosening required for plant cell expansion and plant growth, in vivo the usual acceptor is polymeric wall-bound xyloglucan); Pisum sativum [Fry 1992]
- donor xyloglucan + xyloglucan acceptor -> ? (enzyme is unlikely to play a role in acid-induced wall loosening but may function in cold acclimation or cold-tolerant growth, TCH4 expression is rapidly regulated by mechanical stimuli, temperature shifts, light and hormones, it may be involved in assembling nascent cell walls or reinforcing existing and expanding walls); Arabidopsis thaliana [Purugganan 1997]
- donor xyloglucan + xyloglucan acceptor -> ? (enzyme mediates cell wall disassembly associated with expansive growth); Solanum lycopersicum [Catala 1997]
- donor xyloglucan + xyloglucan acceptor -> ? (existence of different classes of XET with differing roles in vivo); Arabidopsis thaliana, Tropaeolum majus, Vigna radiata var. radiata, Brassica oleracea [Purugganan 1997, Rose 1996, Steele 2000, Rose 2002]
- donor xyloglucan + xyloglucan acceptor -> ? (important component of cell wall metabolism, particularly expanding tissue and ripening fruits, study on the role in tomato fruit ripening and vegetative growth, tXET-B1 may incorporate new xyloglucan into the existing network); Solanum lycopersicum [Arrowsmith 1995]
- donor xyloglucan + xyloglucan acceptor -> ? (involved in xyloglucan metabolism); Pisum sativum [Potter 1993]
- donor xyloglucan + xyloglucan acceptor -> ? (key enzyme responsible for forming and rearranging the cellulose/xyloglucan network of the cell wall, commitment to the construction of both cell plate and cell wall); Nicotiana tabacum [Yokoyama 2001]
- donor xyloglucan + xyloglucan acceptor -> ? (lentil and nasturtium, NXG1, seed enzymes are involved in the mobilization of cotyledonary xyloglucan reserves after germination); Lens culinaris, Tropaeolum majus [Steele 2001]
- donor xyloglucan + xyloglucan acceptor -> ? (major role is the integration of new xyloglucan into the cell walls of the densely cytoplasmic florets); Brassica oleracea [Steele 2000]
- donor xyloglucan + xyloglucan acceptor -> ? (multifunctional role in cell wall construction, role in restructuring primary cell walls at the time when secondary wall layers are deposited, probably creating and reinforcing the connections between the primary and secondary wall layers); Populus tremula x Populus tremuloides [Bourquin 2002]
- donor xyloglucan + xyloglucan acceptor -> ? (one of four enzymes, which act in concert to catalyze the mobilisation of storage xyloglucan from the cell wall); Tropaeolum majus [Fanutti 1996]
- donor xyloglucan + xyloglucan acceptor -> ? (one of the key enzymes involved in the breakdown of reserve xyloglucan in seeds of some dicotyledonous plants during germination); Phaseolus vulgaris, Pisum sativum, Lens culinaris, Tamarindus indica, Tropaeolum majus [Sulova 1995]
- donor xyloglucan + xyloglucan acceptor -> ? (regulation of XET activity: enzyme exists in plant cell walls in a transiently latent state as covalent glycosyl-enzyme complex and is active only when suitable glycosyl acceptors become available); Pisum sativum, Tropaeolum majus [Sulova 2001]
- donor xyloglucan + xyloglucan acceptor -> ? (role in cell elongation); Arabidopsis thaliana [Vissenberg 2003]
- donor xyloglucan + xyloglucan acceptor -> ? (role in elongation-growth and other processes involving xyloglucan metabolism); Tropaeolum majus [Fanutti 1993]
- donor xyloglucan + xyloglucan acceptor -> ? (role in wall assembly as well as loosening); Zea mays [Vissenberg 2003]

References:
[Fry 1992] Fry, S.C.; Smith, R.C.; Renwick, K.F.; Martin, D.J.; Hodge, S.K.; Matthews, K.J. Xyloglucan endotransglycosylase, a new wall-loosening enzyme activity from plants (1992), Biochem. J., 282, 821-828.
[Lorences 1993] Lorences, E.P.; Fry, S.C. Xyloglucan oligosaccharides with at least two alpha-D-xylose residues act as acceptor substrates for xyloglucan endotransglycosylase and promote the depolymerisation of xyloglucan (1993), Physiol. Plant., 88, 105-112.
[de Silva 1993] de Silva, J.; Jarman, C.D.; Arrowsmith, D.A.; Stronach, M.S.; Chengappa, S.; Sidebottom, C.; Reid, J.S.G. Molecular characterization of a xyloglucan-specific endo-(1-->4)-beta-D-glucanase (xyloglucan endo-transglycosylase) from nasturtium seeds (1993), Plant J., 3, 701-711.
[Catala 1997] Catala, C.; Rose, J.K.C.; Bennett, A.B. Auxin regulation and spatial localization of an endo-1,4-beta-D-glucanase and a xyloglucan endotransglycosylase in expanding tomato hypocotyls (1997), Plant J., 12, 417-426.
[Fanutti 1993] Fanutti, C.; Gidley, M.J.; Reid, J.S.G. Action of a pure xyloglucan endo-transglycosylase (formerly called xyloglucan-specific endo-(1-->4)-beta-D-glucanase) from the cotyledons of germinated nasturtium seeds (1993), Plant J., 3, 691-700.
[Schröder 1998] Schröder, R.; Atkinson, R.G.; Langenkämper, G.; Redgwell, R.J. Biochemical and molecular characterisation of xyloglucan endotransglycosylase from ripe kiwifruit (1998), Planta, 204, 242-251.
[Purugganan 1997] Purugganan, M.M.; Braam, J.; Fry, S.C. The Arabidopsis TCH4 xyloglucan endotransglycosylase. Substrate specificity, pH optimum, and cold tolerance (1997), Plant Physiol., 115, 181-190.
[Rose 1996] Rose, J.K.C.; Brummell, D.A.; Bennett, A.B. Two divergent xyloglucan endotransglycosylases exhibit mutually exclusive patterns of expression in nasturtium (1996), Plant Physiol., 110, 493-499.
[Potter 1993] Potter, I.; Fry, S.C. Xyloglucan endotransglycosylase activity in pea internodes. Effects of applied gibberellic acid (1993), Plant Physiol., 103, 235-241.
[Arrowsmith 1995] Arrowsmith, D.A.; de Silva, J. Characterisation of two tomato fruit-expressed cDNAs encoding xyloglucan endo-transglycosylase (1995), Plant Mol. Biol., 28, 391-403.
[Sulova 1995] Sulova, Z.; Lednicka, M.; Farkas, V. A colorimetric assay for xyloglucan-endotransglycosylase from germinating seeds (1995), Anal. Biochem., 229, 80-85.
[Fanutti 1996] Fanutti, C.; Gidley, M.J.; Reid, J.S.G Substrate subsite recognition of the xyloglucan endo-transglycosylase or xyloglucan-specific endo-(1-->4)-beta-D-glucanase from the cotyledons of germinated nasturtium (Tropaeolum majus L.) seeds (1996), Planta, 200, 221-228.
[Takeda 1996] Takeda, T.; Mitsuishi, Y.; Sakai, F.; Hayashi, T. Xyloglucan endotransglycosylation in suspension-cultured poplar cells (1996), Biosci. Biotechnol. Biochem., 60, 1950-1955.
[Steele 2000] Steele, N.M.; Fry, S.C. Differences in catalytic properties between native isoenzymes of xyloglucan endotransglycosylase (XET) (2000), Phytochemistry, 54, 667-680.
[Yokoyama 2001] Yokoyama, R.; Nishitani, K. Endoxyloglucan transferase is localized both in the cell plate and in the secretory pathway destined for the apoplast in tobacco cells (2001), Plant Cell Physiol., 42, 292-300.
[Baran 2000] Baran, R.; Sulova, Z.; Stratilova, E.; Farkas, V. Ping-pong character of nasturtium-seed xyloglucan endotransglycosylase (XET) reaction (2000), Gen. Physiol. Biophys., 19, 427-440.
[Sulova 2003a] Sulova, Z.; Baran, R.; Farkas, V. Xyloglucan endotransglycosylase (XET) isoenzymes with different modes of action on xyloglucan (2003), 12th European Carbohydrate Symposium, Grenoble, France, July 6-11.
[Sulova 2001] Sulova, Z.; Baran, R.; Farkas, V. Release of complexed xyloglucan endotransglycosylase (XET) from plant cell walls by a transglycosylation reaction with xyloglucan-derived oligosaccharides (2001), Plant Physiol. Biochem., 39, 927-932.
[Steele 2001] Steele, N.M.; Sulova, Z.; Campbell, P.; Braam, J.; Farkas, V.; Fry, S.C. Ten isoenzymes of xyloglucan endotransglycosylase from plant cell walls select and cleave the donor substrate stochastically (2001), Biochem. J., 355, 671-679.
[Herbers 2001] Herbers, K.; Lorences, E.P.; Barrachina, C.; Sonnewald, U. Functional characterisation of Nicotiana tabacum xyloglucan endotransglycosylase (NtXET-1): Generation of transgenic tobacco plants and changes in cell wall xyloglucan (2001), Planta, 212, 279-287.
[Campbell 1999] Campbell, P.; Braam, J. In vitro activities of four xyloglucan endotransglycosylases from Arabidopsis (1999), Plant J., 18, 371-382.
[Bourquin 2002] Bourquin, V.; Nishikubo, N.; Abe, H.; Brumer, H.; Denman, S.; Eklund, M.; Christiernin, M.; Teeri, T.T.; Sundberg, B.; Mellerowicz, E.J. Xyloglucan endotransglycosylases have a function during the formation of secondary cell walls of vascular tissues (2002), Plant Cell, 14, 3073-3088.
[Rose 2002] Rose, J.K.C.; Braam, J.; Fry, S.C.; Nishitani, K. The XTH family of enzymes involved in xyloglucan endotransglucosylation and endohydrolysis: Current perspectives and a new unifying nomenclature (2002), Plant Cell Physiol., 43, 1421-1435.
[Vissenberg 2003] Vissenberg, K.; Van Sandt, V.; Fry, S.C.; Verbelen, J.P. Xyloglucan endotransglucosylase action is high in the root elongation zone and in the trichoblasts of all vascular plants from Selaginella to Zea mays (2003), J. Exp. Bot., 54, 335-344.
[Henriksson 2003] Henriksson, H.; Denman, S.E.; Campuzano, I.D.; Ademark, P.; Master, E.R.; Teeri, T.T.; Brumer, H. N-linked glycosylation of native and recombinant cauliflower xyloglucan endotransglycosylase 16A (2003), Biochem. J., 375, 61-73.
[Kallas 2005] Kallas, A.M.; Piens, K.; Denman, S.E.; Henriksson, H.; Faldt, J.; Johansson, P.; Brumer, H.; Teeri, T.T. Enzymatic properties of native and deglycosylated hybrid aspen (Populus tremulaxtremuloides) xyloglucan endotransglycosylase 16A expressed in Pichia pastoris (2005), Biochem. J., 390, 105-113.
[Johansson 2004] Johansson, P.; Brumer, H.3rd.; Baumann, M.J.; Kallas, A.M.; Henriksson, H.; Denman, S.E.; Teeri, T.T.; Jones, T.A. Crystal structures of a poplar xyloglucan endotransglycosylase reveal details of transglycosylation acceptor binding (2004), Plant Cell, 16, 874-886.
[Kaku 2004] Kaku, T.; Tabuchi, A.; Wakabayashi, K.; Hoson, T. Xyloglucan oligosaccharides cause cell wall loosening by enhancing xyloglucan endotransglucosylase/hydrolase activity in azuki bean epicotyls (2004), Plant Cell Physiol., 45, 77-82.
[Sulova 2003b] Sulova, Z.; Baran, R.; Farkas, V. Divergent modes of action on xyloglucan of two isoenzymes of xyloglucan endo-transglycosylase from Tropaeolum majus (2003), Plant Physiol. Biochem., 41, 431-437.
[Takeda 2004] Takeda, T.; Fry, S.C. Control of xyloglucan endotransglucosylase activity by salts and anionic polymers (2004), Planta, 219, 722-732.
[Yun 2005] Yun, H.S.; Kwon, C.; Kang, B.G.; Lee, J.S.; Han, T.; Chang, S.C.; Kim, S. A xyloglucan endotransglycosylase/hydrolase1, VrXTH1, is associated with cell elongation in mungbean hypocotyls (2005), Physiol. Plant., 125, 106-113.
[Baumann 2007] Baumann, M.J.; Ekloef, J.M.; Michel, G.; Kallas, A.M.; Teeri, T.T.; Czjzek, M.; Brumer, H. Structural evidence for the evolution of xyloglucanase activity from xyloglucan endo-transglycosylases: Biological implications for cell wall metabolism (2007), Plant Cell, 19, 1947-1963.
[Nishikubo 2007] Nishikubo, N.; Awano, T.; Banasiak, A.; Bourquin, V.; Ibatullin, F.; Funada, R.; Brumer, H.; Teeri, T.T.; Hayashi, T.; Sundberg, B.; Mellerowicz, E.J. Xyloglucan endo-transglycosylase (XET) functions in gelatinous layers of tension wood fibers in poplar - A glimpse into the mechanism of the balancing act of trees (2007), Plant Cell Physiol., 48, 843-855.
[Shin 2006] Shin, Y.K.; Yum, H.; Kim, E.S.; Cho, H.; Gothandam, K.M.; Hyun, J.; Chung, Y.Y. BcXTH1, a Brassica campestris homologue of Arabidopsis XTH9, is associated with cell expansion (2006), Planta, 224, 32-41.
[Van Sandt 2007b] Van Sandt, V.S.; Suslov, D.; Verbelen, J.P.; Vissenberg, K. Xyloglucan endotransglucosylase activity loosens a plant cell wall (2007), Ann. Bot., 100, 1467-1473.
[Miedes 2007] Miedes, E.; Lorences, E.P. The implication of xyloglucan endotransglucosylase/hydrolase (XTHs) in tomato fruit infection by Penicillium expansum Link. A (2007), J. Agric. Food Chem., 55, 9021-9026.
[Genovesi 2008] Genovesi, V.; Fornale, S.; Fry, S.C.; Ruel, K.; Ferrer, P.; Encina, A.; Sonbol, F.M.; Bosch, J.; Puigdomenech, P.; Rigau, J.; Caparros-Ruiz, D. ZmXTH1, a new xyloglucan endotransglucosylase/hydrolase in maize, affects cell wall structure and composition in Arabidopsis thaliana (2008), J. Exp. Bot., 59, 875-889.
[Liu 2007] Liu, Y.B.; Lu, S.M.; Zhang, J.F.; Liu, S.; Lu, Y.T. A xyloglucan endotransglucosylase/hydrolase involves in growth of primary root and alters the deposition of cellulose in Arabidopsis (2007), Planta, 226, 1547-1560.
[Song 2007] Song, L.; Wang, Y.; Lu, W.; Wu, G.; Jiang, Y.; Gao, H. Differential expressions of expansin and xyloglucan endotransglucosylase genes by adenosine triphosphate of cut carnation flowers during senescence (2007), Int. J. Agric. Res., 2, 945-951.
[Saura-Valls 2008] Saura-Valls, M.; Faure, R.; Brumer, H.; Teeri, T.T.; Cottaz, S.; Driguez, H.; Planas, A. Active-site mapping of a Populus xyloglucan endo-transglycosylase with a library of xylogluco-oligosaccharides (2008), J. Biol. Chem., 283, 21853-21863.
[Piens 2008] Piens, K.; Faure, R.; Sundqvist, G.; Baumann, M.J.; Saura-Valls, M.; Teeri, T.T.; Cottaz, S.; Planas, A.; Driguez, H.; Brumer, H. Mechanism-based labeling defines the free energy change for formation of the covalent glycosyl-enzyme intermediate in a xyloglucan endo-transglycosylase (2008), J. Biol. Chem., 283, 21864-21872.
[Piens 2007] Piens, K.; Henriksson, A.M.; Gullfot, F.; Lopez, M.; Faure, R.; Ibatullin, F.M.; Teeri, T.T.; Driguez, H.; Brumer, H. Glycosynthase activity of hybrid aspen xyloglucan endo-transglycosylase PttXET16-34 nucleophile mutants (2007), Org. Biomol. Chem., 5, 3971-3978.
[Feng 2008] Feng, H.; Zhong, Y.; Xie, H.; Chen, J.; Li, J.; Lu, W. Differential expression and regulation of longan XET genes in relation to fruit growth (2008), Plant Sci., 174, 32-37.
[Alonso-Simon 2007] Alonso-Simon, A.; Garcia-Angulo, P.; Encina, A.E.; Alvarez, J.M.; Acebes, J.L.; Hayashi, T. Increase in XET activity in bean (Phaseolus vulgaris L.) cells habituated to dichlobenil (2007), Planta, 226, 765-771.
[Takeda 2008] Takeda, T.; Miller, J.G.; Fry, S.C. Anionic derivatives of xyloglucan function as acceptor but not donor substrates for xyloglucan endotransglucosylase activity (2008), Planta, 227, 893-905.
[Michailidis 2009] Michailidis, G.; Argiriou, A.; Darzentas, N.; Tsaftaris, A. Analysis of xyloglucan endotransglycosylase/hydrolase (XTH) genes from allotetraploid (Gossypium hirsutum) cotton and its diploid progenitors expressed during fiber elongation (2009), J. Plant Physiol., 166, 403-416.
[Miedes 2009] Miedes, E.; Lorences, E.P. Xyloglucan endotransglucosylase/hydrolases (XTHs) during tomato fruit growth and ripening (2009), J. Plant Physiol., 166, 489-498.
[Kurasawa 2009] Kurasawa, K.; Matsui, A.; Yokoyama, R.; Kuriyama, T.; Yoshizumi, T.; Matsui, M.; Suwabe, K.; Watanabe, M.; Nishitani, K. The AtXTH28 gene, a xyloglucan endotransglucosylase/hydrolase, is involved in automatic self-pollination in Arabidopsis thaliana (2009), Plant Cell Physiol., 50, 413-422.
[Maris 2011] Maris, A.; Kaewthai, N.; Ekloef, J.M.; Miller, J.G.; Brumer, H.; Fry, S.C.; Verbelen, J.P.; Vissenberg, K. Differences in enzymic properties of five recombinant xyloglucan endotransglucosylase/hydrolase (XTH) proteins of Arabidopsis thaliana (2011), J. Exp. Bot., 62, 261-271.
[Mohler 2013] Mohler, K.E.; Simmons, T.J.; Fry, S.C. Mixed-linkage glucan:xyloglucan endotransglucosylase (MXE) re-models hemicelluloses in Equisetum shoots but not in barley shoots or Equisetum callus (2013), New Phytol., 197, 111-122.
[Zhu 2013] Zhu, Q.; Zhang, Z.; Rao, J.; Huber, D.; Lv, J.; Hou, Y.; Song, K. Identification of xyloglucan endotransglucosylase/hydrolase genes (XTHs) and their expression in persimmon fruit as influenced by 1-methylcyclopropene and gibberellic acid during storage at ambient temperature (2013), Food Chem., 138, 471-477.
[Miedes 2013] Miedes, E.; Suslov, D.; Vandenbussche, F.; Kenobi, K.; Ivakov, A.; Van Der Straeten, D.; Lorences, E.P.; Mellerowicz, E.J.; Verbelen, J.P.; Vissenberg, K. Xyloglucan endotransglucosylase/hydrolase (XTH) overexpression affects growth and cell wall mechanics in etiolated Arabidopsis hypocotyls (2013), J. Exp. Bot., 64, 2481-2497.
[Munoz-Bertomeu 2013] Munoz-Bertomeu, J.; Miedes, E.; Lorences, E.P. Expression of xyloglucan endotransglucosylase/hydrolase (XTH) genes and XET activity in ethylene treated apple and tomato fruits (2013), J. Plant Physiol., 170, 1194-1201.
[Shi 2015a] Shi, Y.Z.; Zhu, X.F.; Miller, J.G.; Gregson, T.; Zheng, S.J.; Fry, S.C. Distinct catalytic capacities of two aluminium-repressed Arabidopsis thaliana xyloglucan endotransglucosylase/hydrolases, XTH15 and XTH31, heterologously produced in Pichia (2015), Phytochemistry, 112, 160-169.
[Han 2016a] Han, Y.; Ban, Q.; Hou, Y.; Meng, K.; Suo, J.; Rao, J. Isolation and characterization of two persimmon xyloglucan endotransglycosylase/hydrolase (XTH) genes that have divergent functions in cell wall modification and fruit postharvest softening (2016), Front. Plant Sci., 7, 624 .
[Sharples 2017] Sharples, S.C.; Nguyen-Phan, T.C.; Fry, S.C. Xyloglucan endotransglucosylase/hydrolases (XTHs) are inactivated by binding to glass and cellulosic surfaces, and released in active form by a heat-stable polymer from cauliflower florets (2017), J. Plant Physiol., 218, 135-143 .
[Shi 2015b] Shi, Y.; Zhu, X.; Miller, J.; Gregson, T.; Zheng, S.; Fry, S. Distinct catalytic capacities of two aluminium-repressed Arabidopsis thaliana xyloglucan endotransglucosylase/hydrolases, XTH15 and XTH31, heterologously produced in Pichia (2015), Phytochemistry, 112, 160-169 .
[Olsen 2016] Olsen, S.; Popper, Z.; Krause, K. Two sides of the same coin xyloglucan endotransglucosylases/hydrolases in host infection by the parasitic plant Cuscuta (2016), Plant Signal. Behav., 11, e1145336 .
[Han 2015b] Han, Y.; Zhu, Q.; Zhang, Z.; Meng, K.; Hou, Y.; Ban, Q.; Suo, J.; Rao, J. Analysis of xyloglucan endotransglycosylase/hydrolase (XTH) genes and diverse roles of isoenzymes during persimmon fruit development and postharvest softening (2015), PLoS ONE, 10, e0123668 .
[Han 2016b] Han, Y.; Ban, Q.; Li, H.; Hou, Y.; Jin, M.; Han, S.; Rao, J. DkXTH8, a novel xyloglucan endotransglucosylase/hydrolase in persimmon, alters cell wall structure and promotes leaf senescence and fruit postharvest softening (2016), Sci. Rep., 6, 39155 .
[Yan 2019] Yan, J.; Huang, Y.; He, H.; Han, T.; Di, P.; Sechet, J.; Fang, L.; Liang, Y.; Scheller, H.; Mortimer, J.; Ni, L.; Jiang, M.; Hou, X.; Zhang, A.; Zhang, J. Xyloglucan endotransglucosylase-hydrolase30 negatively affects salt tolerance in Arabidopsis (2019), J. Exp. Bot., 70, 5495-5506 .